Category: Small GTPase superfamily, RGK
Organism: Homo sapiens
Source: UniProt family, family

Members (4):
- GEM, REM1, REM2, RRAD